A KEGG ortholog group

[Reactions catalysed]
- P1,P3-Bis(5'-adenosyl) triphosphate + H2O <=> ADP + AMP (R00187)

[Pathways]
- Purine metabolism (map00230)
- Metabolic pathways (map01100)
- Small cell lung cancer (map05222)
- Non-small cell lung cancer (map05223)

[Diseases]
- Small cell lung cancer (H00013)
- Non-small cell lung cancer (H00014)

[Functional classification]
- Enzymes > 3. Hydrolases > 3.6  Acting on acid anhydrides > 3.6.1  In phosphorus-containing anhydrides > 3.6.1.29  this ortholog

The ortholog described above: bis(5'-adenosyl)-triphosphatase
KEGG ortholog K01522
Symbol: FHIT
EC: 3.6.1.29

[Genes in model organisms]
- Homo sapiens (human): FHIT
- Mus musculus (house mouse): Fhit
- Saccharomyces cerevisiae (budding yeast): HNT2
- Arabidopsis thaliana (thale cress): FHIT
- Rattus norvegicus (rat): Fhit
- Danio rerio (zebrafish): fhit
- Schizosaccharomyces pombe (fission yeast): aph1
- Oryza sativa japonica (Japanese rice): 4349630, 4351353, 4351354

[Cross-references]
- GO: 0047710

[References]
- Barnes LD et al. Fhit, a putative tumor suppressor in humans, is a dinucleoside 5',5"'-P1,P3-triphosphate hydrolase. Biochemistry 35:11529-35 (1996) PMID:8794732
- Pace HC et al. Genetic, biochemical, and crystallographic characterization of Fhit-substrate complexes as the active signaling form of Fhit. Proc Natl Acad Sci U S A 95:5484-9 (1998) PMID:9576908
